OR6B1: pathway-derived functional interactions
Reactome functional interaction network. Organism: Homo sapiens.

OR6B1 is acted on by [activation] REEP1.
OR6B1 is functionally linked, without direction, to [same complex, shared input] RTP1, RTP2.